RHEA:29019: D-galactose(in) + H(+)(in) = D-galactose(out) + H(+)(out)

Left side:
- D-galactose [D-galactopyranose] (inside): CHEBI:4139; formula C6H12O6, charge 0; SMILES OC[C@H]1OC(O)[C@H](O)[C@@H](O)[C@H]1O
- H(+) [hydron] (inside): CHEBI:15378; formula H, charge 1; SMILES [H+]
Right side:
- D-galactose [D-galactopyranose] (outside): CHEBI:4139; formula C6H12O6, charge 0; SMILES OC[C@H]1OC(O)[C@H](O)[C@@H](O)[C@H]1O
- H(+) [hydron] (outside): CHEBI:15378; formula H, charge 1; SMILES [H+]
Reaction SMILES (left to right): OC[C@H]1OC(O)[C@H](O)[C@@H](O)[C@H]1O.[H+]>>OC[C@H]1OC(O)[C@H](O)[C@@H](O)[C@H]1O.[H+]
Status: approved, transport across a membrane, chemically balanced.
Cross-references: EcoCyc TRANS-RXN-21; MetaCyc TRANS-RXN-21

Enzymes curated in Swiss-Prot (5 proteins, 5 organisms):
- Arabidopsis thaliana (Mouse-ear cress): STP10, Sugar transport protein 10 (Q9LT15; physiological direction right-to-left; experimental; PMID:26893494)
- Rattus norvegicus (Rat): Slc45a1, Proton-associated sugar transporter A (Q8K4S3; experimental; PMID:12417639)
- Bacillus subtilis (strain 168): araE, Arabinose-proton symporter (P96710; physiological direction right-to-left; curator inference; PMID:9620981)
- Homo sapiens (Human): SLC45A1, Proton-associated sugar transporter A (Q9Y2W3; by similarity)
- Mus musculus (Mouse): Slc45a1, Proton-associated sugar transporter A (Q8BIV7; by similarity)

Literature: PMID:26893494, PMID:30679446
